A biosynthetic gene cluster
Organism: Hordeum vulgare subsp. vulgare (NCBI taxon 112509)
Biosynthetic class: saccharide
Locus: GPC_000011789.1, positions 17320185-17862889
Annotation: completeness unknown, quality questionable.

Genes, in cluster order
LOC123450812 (XP_044983846.1; 510 aa, - strand): 7-deoxyloganetin glucosyltransferase-like
LOC123451020 (XP_044984006.1; 526 aa, - strand): 4-hydroxyphenylacetaldehyde oxime monooxygenase-like. predicted role: biosynthetic, additional; domains p450
LOC123451129 (XP_044984106.1; 512 aa, - strand): indole-2-monooxygenase-like. predicted role: biosynthetic, additional; domains p450
LOC123451228 (XP_044984175.1; 521 aa, + strand): tyrosine N-monooxygenase-like. predicted role: biosynthetic, additional; domains p450

References: PMID 27337134, doi:10.1111/tpj.13247

This cluster makes α-hydroxynitrile glucoside, β-hydroxynitrile glucoside, γ-hydroxynitrile glucoside (MIBiG BGC0002721).

Compounds
α-hydroxynitrile glucoside
β-hydroxynitrile glucoside
γ-hydroxynitrile glucoside